Regulator: PREX2
Type: protein
Organism: Homo sapiens
Identifier: Q70Z35
Protein name: Phosphatidylinositol 3,4,5-trisphosphate-dependent Rac exchanger 2 protein

Targets:
1. PREX2 down-regulates the activity of PTEN by binding. PMID 24367090
2. PREX2 up-regulates the activity of RAC1 by catalytic activity. PMID 25829446
3. PREX2 up-regulates the activity of CDC42 as a guanine nucleotide exchange factor. PMID 32203420
4. PREX2 up-regulates the activity of RAC1 as a guanine nucleotide exchange factor. PMID 32203420
5. PREX2 up-regulates the activity of RHOA as a guanine nucleotide exchange factor. PMID 32203420